Relations of Homo sapiens D-ribosylnicotinate in Recon X, through Pathway Commons
Pathway Commons derived these pairs by rule from the database's reactions. Any PMIDs belong to those reactions, and may not test the pair.

D-ribosylnicotinate is produced from Nicotinate; Nicotinic acid; alpha-D-ribose 1-phosphate(2-); nicotinate D-ribonucleotide(2-).
D-ribosylnicotinate is used to produce nicotinate D-ribonucleotide(2-).